Curated chemical-gene interactions, Comparative Toxicogenomics Database
Organism: Mus musculus

The compound results in increased expression of mRNA:
- Bub1, Bub1b, Ccl17, Ccl19, Ccna2, Ccnb2, Ccne1, Cdc20, Cdc25c, Cdc45, Cdc6, Cdk1, Cdkn1a, Commd3, Cxcl9, Dtymk, Grap2, Hnrnpll, Il2ra, Lig1, Mcm2, Mcm3, Mcm4, Mcm5, Mcm6, Mcm7, Odc1, Orc1, Orc6, Pcna, Plk1, Pola1, Pold3, Pole, Prim1, Psme4, Pttg1, Rfc3, Rfc4, Rfc5, Rrm1, Rrm2, Skp2, Srm, Tk1, Tnfrsf4, Tyms, Uck2 (PMID 21404309)
- Adamts15, Ankrd2, Bst2, Ccl12, Ccl2, Ccl3, Ccl4, Ccl6, Ccl7, Ccl8, Ccl9, Ccr1, Ccr2, Csf2ra, Csf2rb, Csf2rb2, Csf3r, Cxcl1, Cxcl10, Cxcl14, Cxcl2, Cxcl5, Cxcr2, Cxcr4, Ifit1, Il10ra, Il11, Il19, Il24, Il4ra, Inhba, Ltb, Mx2, Oasl2, Osm, Pf4, Phf11, Ppbp, Prl2c3, Tfec, Tnf, Tnfrsf12a, Tnfsf14, Tslp, Txn1, Usp18 (PMID 19647056)
- Asns, Bspry, Ccnf, Cdca2, Dusp4, Dut, Ercc6l, Ffar2, Gzma, Ifi27, Ifi44l, Il12rb1, Ly6i, Ppa1, Rcc1, Recql4, Rtp4, Sqle, Tfdp1, Zbp1 (PMID 18242016)
- Casp1, Cat, Ccr7, Cd80, Gsk3b, Gsr, Hmox1, Nqo1 (PMID 28219650)
- Csf2, Csf3, Gzmb, Il1a, Il1b, Il2, Il3, Il6 (PMID 18652873)
- Ccl11, Ccr3, Il17a, Il5 (PMID 23133493)
- Il18, Il18r1, Il1rl1 (PMID 11708898)
- Casp3, Nfkb1 (PMID 34651546)
- Ifng (PMID 10637130)
- Il12b (PMID 10199581)
- Il13 (PMID 23200891)
- Il4 (PMID 15664275)
- Mmp12 (PMID 10216232)

The compound affects the expression of mRNA:
- Acod1, Aicda, Akr1c18, Ccl6, Ccna2, Ccnb1, Ccne2, Ccr4, Cd160, Cd207, Cd5l, Cd83, Cdc20, Cdc25c, Cdk1, Cphx1, Ctla4, E2f1, Fabp7, Fxyd4, Gzmb, Il12b, Il21, Il2ra, Il4, Itgav, Lgals7, Mcpt1, Mcpt8, Mki67, Mmp10, Ptcra, Slpi, Thbs1, Thbs4, Timd2, Timp1, Trpm6 (PMID 22302311)
- B2m, Bcl2, Ccl20, Ccl22, Ccl3, Cd86, Cxcl10, Gpx1, Gpx2, Gpx5, Gpx6, Gsta4, Gstm1, Il10, Il1a, Il1b, Nfkb1, Nos2 (PMID 28219650)

The compound results in decreased expression of mRNA:
- Casp3, Casp9, Cd83, Cxcr4, Gpx7, Gstt1, Hmgb1, Ifng, Il12a, Keap1, Nrf1, Sod1, Sod2 (PMID 28219650)
- Ccl21b, Ccl5, Ccr6, Cd36, Cdkn1c, Cxcl16, Cxcr6, Epor, Gstm1, Gstm3, Kitl, Tnfsf13, Upb1 (PMID 21404309)
- Ccl21d, Dact1, Ear2, Fabp1, Il7, Rnase2a (PMID 18242016)
- Il10, Il4, Nfe2l2 (PMID 34651546)

The compound results in increased expression of protein:
- Il12b, Il1a, Il1b, Il6 (PMID 18652873)
- Ccl17, Ccl5 (PMID 15491423)
- Cxcl2, Tnf (PMID 16675337)
- Il2, Il4 (PMID 15588918)
- Casp3 (PMID 34651546)
- Ifng (PMID 12884401)
- Il10 (PMID 19422874)
- Il13 (PMID 23133493)
- Il4ra (PMID 22381623)

The compound results in increased secretion of protein:
- Ccl2, Csf2, Il2, Il6, Tnf (PMID 22245253)
- Ifng (PMID 15588915)
- Il12b (PMID 10199581)
- Il4 (PMID 26017682)

The compound results in increased methylation of promoter:
- Il25, Krt6a, Nup43, Plekhm3, Snx15 (PMID 24675093)

The compound results in decreased expression of protein:
- Cat, Il10, Il4 (PMID 34651546)

The compound results in increased methylation of gene:
- Gmpr, Il12b, Il25 (PMID 26732893)

The compound results in decreased methylation of promoter:
- Mapk12, Sh2b2, Slc12a9 (PMID 24675093)

The compound results in decreased methylation of gene:
- Il12b, Tyrobp (PMID 26732893)

The compound results in increased activity of protein:
- Il18, Il1a (PMID 15840424)

The compound binds to protein:
- Gsta3 (PMID 8910329)

The compound affects the metabolism of protein:
- Keap1 (PMID 18785192)

The compound affects the expression of protein:
- Nfe2l2 (PMID 28219650)

The compound results in increased oxidation of protein:
- Txnrd1 (PMID 21782934)

Interactions in context:
- NFE2L2 protein promotes the reaction [the compound results in increased expression of BCL2 mRNA] (PMID 28219650)
- sulforaphane inhibits the reaction [the compound results in increased expression of CASP3 mRNA] (PMID 34651546)
- sulforaphane inhibits the reaction [the compound results in increased expression of CASP3 protein] (PMID 34651546)
- NFE2L2 protein promotes the reaction [the compound results in increased expression of CAT mRNA] (PMID 28219650)
- sulforaphane inhibits the reaction [the compound results in decreased expression of CAT protein] (PMID 34651546)
- Plant Extracts inhibits the reaction [the compound results in increased expression of CCL11 mRNA] (PMID 23133493)
- Prednisolone inhibits the reaction [the compound results in increased expression of CCL11 mRNA] (PMID 23133493)
- diflorasone inhibits the reaction [the compound results in increased expression of CCL17 protein] (PMID 15491423)
- Plant Extracts inhibits the reaction [the compound results in increased expression of CCL17 mRNA] (PMID 23454147)
- Plant Extracts inhibits the reaction [the compound results in increased expression of CCL17 protein] (PMID 23454147)
- Plant Extracts inhibits the reaction [the compound results in increased expression of CCL2 mRNA] (PMID 23133493)
- Prednisolone inhibits the reaction [the compound results in increased expression of CCL2 mRNA] (PMID 23133493)
- NFE2L2 protein inhibits the reaction [the compound results in increased expression of CCL3 mRNA] (PMID 28219650)
- diflorasone inhibits the reaction [the compound results in increased expression of CCL5 protein] (PMID 15491423)
- Plant Extracts inhibits the reaction [the compound results in increased expression of CCR3 mRNA] (PMID 23133493)
- Prednisolone inhibits the reaction [the compound results in increased expression of CCR3 mRNA] (PMID 23133493)
- NFE2L2 protein inhibits the reaction [the compound results in increased expression of CXCL1 mRNA] (PMID 28219650)
- NFE2L2 protein inhibits the reaction [the compound results in increased expression of CXCL10 mRNA] (PMID 28219650)
- NFE2L2 protein promotes the reaction [the compound results in increased expression of GPX1 mRNA] (PMID 28219650)
- NFE2L2 protein promotes the reaction [the compound results in increased expression of GPX2 mRNA] (PMID 28219650)
- NFE2L2 protein promotes the reaction [the compound results in increased expression of GPX5 mRNA] (PMID 28219650)
- NFE2L2 protein promotes the reaction [the compound results in increased expression of GPX6 mRNA] (PMID 28219650)
- NFE2L2 protein promotes the reaction [the compound results in increased expression of GSR mRNA] (PMID 28219650)
- GSTA3 protein results in increased glutathionylation of the compound (PMID 21876218)
- GSTM1 protein affects the metabolism of the compound (PMID 12069689)
- GSTM5 protein affects the metabolism of the compound (PMID 9545290)
- 4,4',4''-(4-propyl-((1)H)-pyrazole-1,3,5-triyl) tris-phenol inhibits the reaction [the compound results in increased expression of IFNG protein] (PMID 30017638)
- [Antigens, Dermatophagoides co-treated with the compound] results in increased expression of IFNG mRNA (PMID 23499868)
- Biological Products inhibits the reaction [the compound results in increased expression of IFNG mRNA] (PMID 23200891)
- [Dacarbazine co-treated with the compound] results in increased expression of IFNG mRNA (PMID 12202904)
- oleanolic acid 3-acetate inhibits the reaction [[Antigens, Dermatophagoides co-treated with the compound] results in increased expression of IFNG mRNA] (PMID 23499868)
- Plant Extracts inhibits the reaction [the compound results in increased expression of IFNG mRNA] (PMID 23133493, 23454147)
- Plant Extracts inhibits the reaction [the compound results in increased expression of IFNG protein] (PMID 23133493)
- Prednisolone inhibits the reaction [the compound results in increased expression of IFNG mRNA] (PMID 23133493)
- Prednisolone inhibits the reaction [the compound results in increased expression of IFNG protein] (PMID 23133493)
- [Antigens, Dermatophagoides co-treated with the compound] results in increased expression of IL10 mRNA (PMID 23499868)
- oleanolic acid 3-acetate inhibits the reaction [[Antigens, Dermatophagoides co-treated with the compound] results in increased expression of IL10 mRNA] (PMID 23499868)
- sulforaphane inhibits the reaction [the compound results in decreased expression of IL10 mRNA] (PMID 34651546)
- sulforaphane inhibits the reaction [the compound results in decreased expression of IL10 protein] (PMID 34651546)
- Biological Products inhibits the reaction [the compound results in increased expression of IL13 mRNA] (PMID 23200891)
- Plant Extracts inhibits the reaction [the compound results in increased expression of IL13 mRNA] (PMID 23454147)
- Plant Extracts inhibits the reaction [the compound results in increased expression of IL13 protein] (PMID 23133493)
- Prednisolone inhibits the reaction [the compound results in increased expression of IL13 protein] (PMID 23133493)
- [Antigens, Dermatophagoides co-treated with the compound] results in increased expression of IL17A mRNA (PMID 23499868)
- oleanolic acid 3-acetate inhibits the reaction [[Antigens, Dermatophagoides co-treated with the compound] results in increased expression of IL17A mRNA] (PMID 23499868)
- Plant Extracts inhibits the reaction [the compound results in increased expression of IL17A mRNA] (PMID 23133493)
- Prednisolone inhibits the reaction [the compound results in increased expression of IL17A mRNA] (PMID 23133493)
- 1-hydroxyalantolactone inhibits the reaction [the compound results in increased expression of IL1B mRNA] (PMID 26017682)
- Lipopolysaccharides promotes the reaction [the compound results in increased expression of IL1B mRNA] (PMID 16687389)
- NFE2L2 protein inhibits the reaction [the compound results in increased expression of IL1B mRNA] (PMID 28219650)
- [Antigens, Dermatophagoides co-treated with the compound] results in increased expression of IL22 mRNA (PMID 23499868)
- oleanolic acid 3-acetate inhibits the reaction [[Antigens, Dermatophagoides co-treated with the compound] results in increased expression of IL22 mRNA] (PMID 23499868)
- [Antigens, Dermatophagoides co-treated with the compound] results in increased expression of IL31 mRNA (PMID 23499868)
- oleanolic acid 3-acetate inhibits the reaction [[Antigens, Dermatophagoides co-treated with the compound] results in increased expression of IL31 mRNA] (PMID 23499868)
- 1-hydroxyalantolactone inhibits the reaction [the compound results in increased expression of IL4 mRNA] (PMID 26017682)
- 1-hydroxyalantolactone inhibits the reaction [the compound results in increased secretion of IL4 protein] (PMID 26017682)
- [Antigens, Dermatophagoides co-treated with the compound] results in increased expression of IL4 mRNA (PMID 23499868)
- Biological Products inhibits the reaction [the compound results in increased expression of IL4 mRNA] (PMID 23200891)
- oleanolic acid 3-acetate inhibits the reaction [[Antigens, Dermatophagoides co-treated with the compound] results in increased expression of IL4 mRNA] (PMID 23499868)
- Plant Extracts inhibits the reaction [the compound results in increased expression of IL4 mRNA] (PMID 23133493, 23454147)
- Plant Extracts inhibits the reaction [the compound results in increased expression of IL4 protein] (PMID 23133493)
- Prednisolone inhibits the reaction [the compound results in increased expression of IL4 mRNA] (PMID 23133493)
- Prednisolone inhibits the reaction [the compound results in increased expression of IL4 protein] (PMID 23133493)
- sulforaphane inhibits the reaction [the compound results in decreased expression of IL4 mRNA] (PMID 34651546)
- sulforaphane inhibits the reaction [the compound results in decreased expression of IL4 protein] (PMID 34651546)
- [Antigens, Dermatophagoides co-treated with the compound] results in increased expression of IL5 mRNA (PMID 23499868)
- Biological Products inhibits the reaction [the compound results in increased expression of IL5 mRNA] (PMID 23200891)
- oleanolic acid 3-acetate inhibits the reaction [[Antigens, Dermatophagoides co-treated with the compound] results in increased expression of IL5 mRNA] (PMID 23499868)
- Plant Extracts inhibits the reaction [the compound results in increased expression of IL5 mRNA] (PMID 23133493, 23454147)
- Prednisolone inhibits the reaction [the compound results in increased expression of IL5 mRNA] (PMID 23133493)
- 1-hydroxyalantolactone inhibits the reaction [the compound results in increased expression of IL6 mRNA] (PMID 26017682)
- 1-hydroxyalantolactone inhibits the reaction [the compound results in increased secretion of IL6 protein] (PMID 26017682)
- [Dacarbazine co-treated with the compound] results in increased expression of IL6 mRNA (PMID 12202904)
- Lipopolysaccharides promotes the reaction [the compound results in increased expression of IL6 mRNA] (PMID 16687389)
- the compound affects the localization of and results in increased activity of NFE2L2 protein (PMID 18785192)
- NFE2L2 affects the susceptibility to the compound (PMID 23564646)
- [NFE2L2 affects the susceptibility to sulforaphane] which affects the susceptibility to the compound (PMID 19303893)
- NFE2L2 protein inhibits the reaction [the compound results in decreased abundance of Glutathione] (PMID 28219650)
- NFE2L2 protein inhibits the reaction [the compound results in increased abundance of Reactive Oxygen Species] (PMID 28219650)
- NFE2L2 protein promotes the reaction [the compound results in increased expression of NOS2 mRNA] (PMID 28219650)
- sulforaphane inhibits the reaction [the compound results in decreased expression of NFE2L2 mRNA] (PMID 34651546)
- sulforaphane inhibits the reaction [the compound results in increased expression of NFKB1 mRNA] (PMID 34651546)
- 1-hydroxyalantolactone inhibits the reaction [the compound results in increased expression of TNF mRNA] (PMID 26017682)
- [Antigens, Dermatophagoides co-treated with the compound] results in increased expression of TNF mRNA (PMID 23499868)
- Biological Products inhibits the reaction [the compound results in increased expression of TNF mRNA] (PMID 23200891)
- [Dacarbazine co-treated with the compound] results in increased expression of TNF mRNA (PMID 12202904)
- the compound inhibits the reaction [Lipopolysaccharides results in increased secretion of TNF protein] (PMID 21782934)
- Lipopolysaccharides promotes the reaction [the compound results in increased expression of TNF mRNA] (PMID 16687389)
- oleanolic acid 3-acetate inhibits the reaction [[Antigens, Dermatophagoides co-treated with the compound] results in increased expression of TNF mRNA] (PMID 23499868)
- Plant Extracts inhibits the reaction [the compound results in increased expression of TNF mRNA] (PMID 23454147)
- sulforaphane inhibits the reaction [the compound results in increased expression of TNF mRNA] (PMID 34651546)
- sulforaphane inhibits the reaction [the compound results in increased expression of TNF protein] (PMID 34651546)
- [Antigens, Dermatophagoides co-treated with the compound] results in increased expression of TSLP mRNA (PMID 23499868)
- oleanolic acid 3-acetate inhibits the reaction [[Antigens, Dermatophagoides co-treated with the compound] results in increased expression of TSLP mRNA] (PMID 23499868)
- the compound inhibits the reaction [TXNRD1 protein affects the metabolism of Dithionitrobenzoic Acid] (PMID 17229725)

Effects on cell and tissue processes:
- the compound affects cell population proliferation, in Lymph Nodes (PMID 9675703)
- Vitamin E affects the reaction [the compound affects cell population proliferation], in Lymph Nodes (PMID 9675703)
- the compound results in increased chemokine (C-C motif) ligand 17 production, in Ear (PMID 23454147)
- Plant Extracts inhibits the reaction [the compound results in increased chemokine (C-C motif) ligand 17 production], in Ear (PMID 23454147)
- the compound results in increased detection of oxidative stress, in Skin (PMID 34651546)
- [the compound results in increased detection of oxidative stress] which results in decreased expression of CAT protein, in Skin (PMID 34651546)
- [the compound results in increased detection of oxidative stress] which results in increased abundance of 8-Hydroxy-2'-Deoxyguanosine, in Skin (PMID 34651546)
- [the compound results in increased detection of oxidative stress] which results in increased abundance of Hydrogen Peroxide, in Skin (PMID 34651546)
- [the compound results in increased detection of oxidative stress] which results in increased abundance of Malondialdehyde, in Skin (PMID 34651546)
- sulforaphane inhibits the reaction [[the compound results in increased detection of oxidative stress] which results in decreased expression of CAT protein], in Skin (PMID 34651546)
- sulforaphane inhibits the reaction [[the compound results in increased detection of oxidative stress] which results in increased abundance of 8-Hydroxy-2'-Deoxyguanosine], in Skin (PMID 34651546)
- sulforaphane inhibits the reaction [[the compound results in increased detection of oxidative stress] which results in increased abundance of Hydrogen Peroxide], in Skin (PMID 34651546)
- sulforaphane inhibits the reaction [[the compound results in increased detection of oxidative stress] which results in increased abundance of Malondialdehyde], in Skin (PMID 34651546)
- the compound results in increased DNA modification, in Skin (PMID 34651546)
- [the compound results in increased DNA modification] which results in increased abundance of 8-Hydroxy-2'-Deoxyguanosine, in Skin (PMID 34651546)
- sulforaphane inhibits the reaction [[the compound results in increased DNA modification] which results in increased abundance of 8-Hydroxy-2'-Deoxyguanosine], in Skin (PMID 34651546)
- the compound results in increased eosinophil homeostasis, in Skin (PMID 34651546)
- sulforaphane inhibits the reaction [the compound results in increased eosinophil homeostasis], in Skin (PMID 34651546)
- the compound affects glutathione metabolic process, in Bone Marrow Cells, Dendritic Cells, Cells, Cultured (PMID 28219650)
- [the compound affects glutathione metabolic process] which results in decreased abundance of Glutathione, in Bone Marrow Cells, Dendritic Cells, Cells, Cultured (PMID 28219650)
- the compound results in increased helper T cell chemotaxis, in Ear, Skin (PMID 30017638)
- the compound results in increased immunoglobulin production involved in immunoglobulin-mediated immune response, in Serum (PMID 23454147)
- Plant Extracts inhibits the reaction [the compound results in increased immunoglobulin production involved in immunoglobulin-mediated immune response], in Serum (PMID 23454147)
- 1-hydroxyalantolactone inhibits the reaction [the compound results in increased leukocyte migration involved in inflammatory response], in Skin (PMID 26017682)
- the compound results in increased leukocyte migration involved in inflammatory response, in Ear Auricle, Dermis (PMID 28826779)
- the compound results in increased leukocyte migration involved in inflammatory response, in Skin (PMID 26017682)
- the compound results in increased positive regulation of cell population proliferation, in Lymph Nodes (PMID 28826779)
- the compound affects positive regulation of chemokine production, in Ear (PMID 23454147)
- Plant Extracts inhibits the reaction [the compound affects positive regulation of chemokine production], in Ear (PMID 23454147)
- 1-hydroxyalantolactone inhibits the reaction [the compound results in increased positive regulation of cytokine production involved in inflammatory response], in Skin (PMID 26017682)
- the compound affects positive regulation of cytokine production involved in inflammatory response, in Ear (PMID 23454147)
- the compound results in increased positive regulation of cytokine production involved in inflammatory response, in Skin (PMID 26017682)
- Plant Extracts inhibits the reaction [the compound affects positive regulation of cytokine production involved in inflammatory response], in Ear (PMID 23454147)
- Acetylcysteine inhibits the reaction [the compound results in increased positive regulation of dendritic cell apoptotic process], in Bone Marrow Cells, Dendritic Cells, Cells, Cultured (PMID 28219650)
- Acetylcysteine promotes the reaction [NFE2L2 protein inhibits the reaction [the compound results in increased positive regulation of dendritic cell apoptotic process]], in Bone Marrow Cells, Dendritic Cells, Cells, Cultured (PMID 28219650)
- the compound results in increased positive regulation of dendritic cell apoptotic process, in Bone Marrow Cells, Dendritic Cells, Cells, Cultured (PMID 28219650)
- NFE2L2 protein inhibits the reaction [the compound results in increased positive regulation of dendritic cell apoptotic process], in Bone Marrow Cells, Dendritic Cells, Cells, Cultured (PMID 28219650)
- the compound affects positive regulation of interleukin-13 production, in Ear (PMID 23454147)
- Plant Extracts inhibits the reaction [the compound affects positive regulation of interleukin-13 production], in Ear (PMID 23454147)
- the compound affects positive regulation of interleukin-4 production, in Ear (PMID 23454147)
- Plant Extracts inhibits the reaction [the compound affects positive regulation of interleukin-4 production], in Ear (PMID 23454147)
- the compound affects positive regulation of interleukin-5 production, in Ear (PMID 23454147)
- Plant Extracts inhibits the reaction [the compound affects positive regulation of interleukin-5 production], in Ear (PMID 23454147)
- the compound results in increased positive regulation of lymphocyte proliferation, in Lymph Nodes, Lymphocytes (PMID 20677212)
- the compound results in increased positive regulation of lymphocyte proliferation, in Lymph Nodes (PMID 33301901)
- the compound results in decreased positive regulation of mitochondrial membrane potential, in Bone Marrow Cells, Dendritic Cells, Cells, Cultured (PMID 28219650)
- NFE2L2 protein inhibits the reaction [the compound results in decreased positive regulation of mitochondrial membrane potential], in Bone Marrow Cells, Dendritic Cells, Cells, Cultured (PMID 28219650)
- the compound results in increased positive regulation of myeloid dendritic cell chemotaxis, in Ear, Skin (PMID 30017638)
- the compound results in increased positive regulation of neutrophil extravasation, in Ear Auricle, Epidermis (PMID 28826779)
- the compound results in increased positive regulation of reactive oxygen species biosynthetic process, in Bone Marrow Cells, Dendritic Cells, Cells, Cultured (PMID 28219650)
- the compound affects positive regulation of tumor necrosis factor production, in Ear (PMID 23454147)
- Plant Extracts inhibits the reaction [the compound affects positive regulation of tumor necrosis factor production], in Ear (PMID 23454147)
- the compound affects positive regulation of type II interferon production, in Ear (PMID 23454147)
- Plant Extracts inhibits the reaction [the compound affects positive regulation of type II interferon production], in Ear (PMID 23454147)
- the compound affects regulation of organ growth, in Lymph Nodes (PMID 9675703)
- Vitamin E affects the reaction [the compound affects regulation of organ growth], in Lymph Nodes (PMID 9675703)
- the compound results in increased skin epidermis development, in Ear Auricle, Epidermis (PMID 28826779)

Compound: Dinitrochlorobenzene (MeSH D004137)
